nicotinamide-nucleotide adenylyltransferase
KEGG ortholog K19785
Symbol: POF1
EC: 2.7.7.1

Reactions catalysed:
ATP + Nicotinamide D-ribonucleotide <=> Diphosphate + NAD+ (R00137)
ATP + Nicotinate D-ribonucleotide <=> Diphosphate + Deamino-NAD+ (R03005)

Pathways:
Nicotinate and nicotinamide metabolism (map00760)
Metabolic pathways (map01100)

Functional classification:
Enzymes > 2. Transferases > 2.7  Transferring phosphorus-containing groups > 2.7.7  Nucleotidyltransferases > 2.7.7.1  nicotinamide-nucleotide adenylyltransferase

Genes in model organisms:
Saccharomyces cerevisiae (budding yeast): POF1
Schizosaccharomyces pombe (fission yeast): SPOM_SPAC694.03

Cross-references:
GO: 0000309

References:
Kato M and Lin SJ. YCL047C/POF1 is a novel nicotinamide mononucleotide adenylyltransferase (NMNAT) in Saccharomyces cerevisiae. J Biol Chem 289:15577-87 (2014) doi:10.1074/jbc.M114.558643
